RPL14: innate immunity interactions
Curated in InnateDB. Organism: Homo sapiens.

- EED physically associates with RPL14 (physical association). anti bait coimmunoprecipitation, epithelial cell, prostate gland, PMID 24457600
- RNF2 (RING1B) physically associates with RPL14 (physical association). anti bait coimmunoprecipitation, epithelial cell, prostate gland, PMID 24457600